Automatic matches of the figure's words to Homo sapiens gene names (unchecked): PRKAG2, PRKAG1, PRKAA2, CAMKK2, PRKAB2, PRKAA1, PRKAB1, PRKAG3

Caption: Schematic diagram of proposed EGCG-stimulated signaling pathway to activate lipophagy.
Paper: Green Tea Compound Reduces Lipid Accumulation in Cells♦. J Biol Chem. 2013 Aug 2;288(31):22706-22706. PMC3829355, F1
Pathway figure: Green Tea Compound Reduces Lipid Accumulation in Cells♦
